Curated chemical-gene interactions, Comparative Toxicogenomics Database
Organism: Danio rerio

Interactions in context:
- [fluoranthene co-treated with chrysene co-treated with naphthalene co-treated with the compound co-treated with phenanthrene co-treated with fluorene co-treated with 2-methylnaphthalene] results in increased expression of CYP1A protein (PMID 29630969)
- [pyrene co-treated with fluoranthene co-treated with retene co-treated with benz(a)anthracene co-treated with chrysene co-treated with naphthalene co-treated with the compound co-treated with phenanthrene co-treated with fluorene] results in increased expression of CYP1A protein (PMID 29630969)

Effects on cell and tissue processes:
- [the compound affects larval behavior] which affects chemosensory behavior (PMID 29094189)
- [pyrene co-treated with fluoranthene co-treated with retene co-treated with benz(a)anthracene co-treated with chrysene co-treated with naphthalene co-treated with the compound co-treated with phenanthrene co-treated with fluorene] results in decreased habituation (PMID 29630969)
- the compound affects larval behavior (PMID 29094189)
- [the compound affects larval behavior] which affects optomotor response (PMID 29094189)
- [the compound affects response to light stimulus] which affects motor behavior (PMID 29630969)
- [[fluoranthene co-treated with chrysene co-treated with naphthalene co-treated with the compound co-treated with phenanthrene co-treated with fluorene co-treated with 2-methylnaphthalene] affects response to light stimulus] which affects motor behavior (PMID 29630969)
- [[pyrene co-treated with fluoranthene co-treated with retene co-treated with benz(a)anthracene co-treated with chrysene co-treated with naphthalene co-treated with the compound co-treated with phenanthrene co-treated with fluorene] affects response to light stimulus] which affects motor behavior (PMID 29630969)
- [pyrene co-treated with fluoranthene co-treated with retene co-treated with benz(a)anthracene co-treated with chrysene co-treated with naphthalene co-treated with the compound co-treated with phenanthrene co-treated with fluorene] affects notochord development, in Notochord (PMID 29630969)
- the compound affects response to light stimulus (PMID 29630969)
- [fluoranthene co-treated with chrysene co-treated with naphthalene co-treated with the compound co-treated with phenanthrene co-treated with fluorene co-treated with 2-methylnaphthalene] affects response to light stimulus (PMID 29630969)
- [pyrene co-treated with fluoranthene co-treated with retene co-treated with benz(a)anthracene co-treated with chrysene co-treated with naphthalene co-treated with the compound co-treated with phenanthrene co-treated with fluorene] affects response to light stimulus (PMID 29630969)

Compound: acenaphthene (MeSH C042552)
